Pathway figure: Working model for the interaction of AR and Wnt/Beta-Catenin signaling pathway in castration-resistant prostate cancer cells
Paper: The androgen receptor can signal through Wnt/β-Catenin in prostate cancer cells as an adaptation mechanism to castration levels of androgens. Liang Schweizer, et al. BMC Cell Biol. 2008;9:4-4. PMC2246119, F7
Automatic matches of the figure's words to Homo sapiens gene names (unchecked): CTNNB1, WNT9A, WNT11, AR, WNT9B, WNT2B, WNT10B, WNT5A, WNT6, WNT8B, WNT3, WNT7B, WNT2, WNT5B, WNT8A, WNT1, WNT16, WNT4, WNT7A, WNT3A, WNT10A

Caption: Working model for the interaction of AR and Wnt/β-Catenin signaling pathway in castration-resistant prostate cancer cells. In normal conditions, Wnt and androgen signaling function at different cell populations (A&B). In prostate cancer where both pathways may be deregulated in the same cells, androgens may inhibit the input of AR into the Wnt signaling pathway where β-Catenin can potentiate the AR signaling (C). In castration-resistant prostate cancer cells, Wnt can activate both signaling pathways turning the unliganded AR into a coactivator of the Wnt dependent transcriptional program (D).
